MNXR135550: 6-Deoxo-cathasterone:brassinosteroid C23alpha-hydroxylase

Reaction: AH2 (MNXM1102421) + cathasterone (MNXM45839) + O2 (MNXM735438) = A (MNXM35) + teasterone (MNXM740746) + H2O (WATER)
Not balanced or not checked.
Compounds:
- AH2 (MNXM1102421; seedM:cpd11610)
- cathasterone (MNXM45839; chebi:23057), C28H48O3, charge 0, SMILES CC(C)[C@H](C)C[C@H](O)[C@@H](C)[C@H]1CC[C@H]2[C@@H]3CC(=O)[C@H]4C[C@@H](O)CC[C@]4(C)[C@H]3CC[C@]12C
- O2 (MNXM735438; chebi:15379), O2, charge 0, SMILES O=O
- A (MNXM35; chebi:13193), H4*, charge 0, SMILES [H][*]([H])([H])[H]
- teasterone (MNXM740746; chebi:26863), C28H48O4, charge 0, SMILES CC(C)[C@H](C)[C@@H](O)[C@H](O)[C@@H](C)[C@H]1CC[C@H]2[C@@H]3CC(=O)[C@H]4C[C@@H](O)CC[C@]4(C)[C@H]3CC[C@]12C
- H2O (WATER; mnx:WATER), H2O, charge 0, SMILES [H]O[H]
EC numbers: 1.14.-.-

The same reaction in each source database:
- ModelSEED rxn07275 (6-Deoxo-cathasterone:brassinosteroid C23alpha-hydroxylase; R07431): O2 + AH2 + Cathasterone = H2O + A + Teasterone
